Enzyme: Deleted entry
EC 4.1.2.31
Class: Lyases > Carbon-carbon lyases > Aldehyde-lyases

[Comment]
* Deleted entry: 2-oxo-4-hydroxyglutarate aldolase. Now included with EC 4.1.3.16 4-hydroxy-2-oxoglutarate aldolase

[History]
* EC 4.1.2.31 created 1978, deleted 1982
